Pathway figure: Hypoxia-inducible factor 1A (HIF-1A) and reactive oxygen species (ROS) mediates radiation-induced invasiveness through the SDF-1A/CXCR4 pathway in non-small cell lung carcinoma cells
Paper: Hypoxia-inducible factor 1α (HIF-1α) and reactive oxygen species (ROS) mediates radiation-induced invasiveness through the SDF-1α/CXCR4 pathway in non-small cell lung carcinoma cells. Qing Gu, et al. Oncotarget. 2015 May 10;6(13):10893-10907. PMC4484427, Figure 9
Text mining of the figure suggests these Homo sapiens genes: MMP2, MAPK9, PIK3CA, MMP9, MAPK11, PIK3R4, PIK3R3, MAPK10, MAPK13, PIK3CG, MAPK12, PIK3R5, PIK3CB, NLRP1, PIK3R6, MAPK1, MAPK3, PIK3CD, MAPK14, MAPK8, HIF1A, CXCR4, CXCL12

Caption: The expression of CXCR4 is regulated by HIF-1α and ROS. Extracellular SDF-1α activates radiation-induced CXCR4, leading to the activation of pAkt and pERK1/2 and an increase in MMP-2 and MMP-9 protein expression, consequently resulting in cancer invasiveness.
